Isovaleryl-CoA dehydrogenase, mitochondrial (gene IVD, UniProt Q3SZI8, BMDBP00428)

Organism: Bos taurus
Type: enzyme
EC: 1.3.8.4, 1.3.8.1
General function: Lipid transport and metabolism

Reactions
Isovaleryl-CoA + electron-transfer flavoprotein => 3-Methylcrotonyl-CoA + Reduced electron-transfer flavoprotein

Associated metabolites
Isovaleryl-CoA; FAD

Pathways
(S)-3-hydroxy-3-methylglutaryl-CoA from 3-isovaleryl-CoA: step 1/3; Amino-acid degradation; Fatty Acid Metabolism (SMP0087172); L-leucine degradation; Mitochondrial Beta-Oxidation of Long Chain Saturated Fatty Acids (SMP0087267); Mitochondrial Beta-Oxidation of Short Chain Saturated Fatty Acids (SMP0087265); Valine, Leucine, and Isoleucine Degradation (SMP0087234)